Curated chemical-gene interactions, Comparative Toxicogenomics Database
Organism: Homo sapiens

Interactions in context:
- [the compound results in increased metabolism of APP protein] which results in increased secretion of APP protein modified form (PMID 29618714)
- the compound binds to and results in decreased activity of GAPDH protein (PMID 22084934)

Effects on cell and tissue processes:
- the compound promotes the reaction [Acrylamide results in increased cell death], in Astrocytes, Cell Line, Tumor (PMID 27288850)
- the compound promotes the reaction [propionaldehyde results in increased cell death], in Astrocytes, Cell Line, Tumor (PMID 27288850)
- the compound results in increased cell death, in Astrocytes, Cell Line, Tumor (PMID 27288850)

Compound: 3-buten-2-one (MeSH C057920)
